Type: protein
Organism: Homo sapiens

Curated causal relations that act on it:
NFKB1 (Nuclear factor NF-kappa-B p105 subunit) increases the expression of [this protein] by transcriptional regulation (indirect).
  Evidence (PMID 9703517; Homo sapiens): Transcription factors of the nuclear factor-kappab/rel (nf-kappab) family may be important in cell survival by regulating unidentified, anti-apoptotic genes. One such gene that protects cells from apoptosis induced by fas or tumor necrosis factor type alpha (tnf), [this protein], is described here. Its transcription induced by tnf was decreased in cells with defective nf-kappab activation, rendering them sensitive to tnf-induced apoptosis, which was abolished by transfection with [this protein].

RELA (Transcription factor p65) increases the expression of [this protein] by transcriptional regulation (indirect).
  Evidence (PMID 9703517; Homo sapiens): Transcription factors of the nuclear factor-kappab/rel (nf-kappab) family may be important in cell survival by regulating unidentified, anti-apoptotic genes. One such gene that protects cells from apoptosis induced by fas or tumor necrosis factor type alpha (tnf), [this protein], is described here.

Regulated entity: IEX-1L
Identifier: O75353